Cannabinoids
Rattus norvegicus, Comparative Toxicogenomics Database, MeSH D002186

Interactions in context:
- Cannabinoids inhibits the reaction [Ethanol results in increased expression of ALPL protein] (PMID 36453646)
- Cannabinoids inhibits the reaction [Ethanol results in decreased expression of BAX mRNA] (PMID 36453646)
- Cannabinoids inhibits the reaction [Ethanol results in increased expression of BCL2 mRNA] (PMID 36453646)
- Cannabinoids inhibits the reaction [Ethanol results in increased expression of CD14 mRNA] (PMID 36453646)
- Cannabinoids inhibits the reaction [Ethanol results in increased expression of CXCL2 mRNA] (PMID 36453646)
- Cannabinoids inhibits the reaction [Ethanol results in increased expression of GOT1 protein] (PMID 36453646)
- Cannabinoids inhibits the reaction [Ethanol results in increased expression of GPT protein] (PMID 36453646)
- Cannabinoids inhibits the reaction [Ethanol results in increased expression of IL6 protein] (PMID 36453646)
- Cannabinoids inhibits the reaction [Ethanol results in increased expression of PTGS2 mRNA] (PMID 36453646)
- Cannabinoids inhibits the reaction [Ethanol results in increased expression of TNF protein] (PMID 36453646)

Effects on cell and tissue processes:
- Cannabinoids inhibits the reaction [Ethanol results in increased membrane lipid catabolic process], in Liver (PMID 36453646)
- Cannabinoids inhibits the reaction [Ethanol results in increased membrane lipid catabolic process], in Kidney (PMID 36453646)
- Cannabinoids inhibits the reaction [Ethanol results in increased positive regulation of MAPK cascade], in Liver (PMID 36453646)
